CSDC2: innate immunity interactions
Curated in InnateDB. Organism: Homo sapiens.

- Phosphorylation of CSDC2 by AKT1 (phosphorylation reaction; AKT1 as enzyme, CSDC2 as enzyme target). in-gel kinase assay, PMID 15910284; protein kinase assay, PMID 15910284
- Phosphorylation of CSDC2 by RPS6KA1 (phosphorylation reaction; RPS6KA1 as enzyme, CSDC2 as enzyme target). in-gel kinase assay, PMID 15910284; protein kinase assay, PMID 15910284
- Phosphorylation of CSDC2 by SGK1 (phosphorylation reaction; SGK1 as enzyme, CSDC2 as enzyme target). in-gel kinase assay, PMID 15910284; protein kinase assay, PMID 15910284